Compound: Thermobiszeaxanthin-13-15
KEGG compound C15963

## Properties
* Formula: C80H128O14
* Exact mass: 1312.9304
* Mol weight: 1313.86

## Classification
* Lipids > PR  Prenol lipids > PR01 Isoprenoids > PR0107 C40 isoprenoids (tetraterpenes)

## Cross-references
* PubChem: 47205276
* LIPIDMAPS: LMPR01070111
* NIKKAJI: J2.799.792I
